clavaminate synthase
Rhea reaction RHEA:12773

Enzyme classification: EC 1.14.11.21, clavaminate synthase
Equation: proclavaminate + 2-oxoglutarate + O2 = dihydroclavaminate + succinate + CO2 + H2O
Left side:
- proclavaminate [proclavaminic acid zwitterion]: CHEBI:57302; formula C8H14N2O4, charge 0; SMILES [NH3+]CC[C@@H](O)[C@@H](C(=O)[O-])N1CCC1=O
- 2-oxoglutarate [2-oxoglutarate(2−)]: CHEBI:16810; formula C5H4O5, charge -2; SMILES O=C([O-])CCC(=O)C(=O)[O-]
- O2 [dioxygen]: CHEBI:15379; formula O2, charge 0; SMILES O=O
Right side:
- dihydroclavaminate [dihydroclavaminic acid zwitterion]: CHEBI:57301; formula C8H12N2O4, charge 0; SMILES [NH3+]CC[C@H]1O[C@H]2CC(=O)N2[C@@H]1C(=O)[O-]
- succinate [succinate(2−)]: CHEBI:30031; formula C4H4O4, charge -2; SMILES O=C([O-])CCC(=O)[O-]
- CO2 [carbon dioxide]: CHEBI:16526; formula CO2, charge 0; SMILES O=C=O
- H2O [water]: CHEBI:15377; formula H2O, charge 0; SMILES O
Reaction SMILES (left to right): [NH3+]CC[C@@H](O)[C@@H](C(=O)[O-])N1CCC1=O.O=C([O-])CCC(=O)C(=O)[O-].O=O>>[H][C@]12CC(=O)N1[C@H](C(=O)[O-])[C@@H](CC[NH3+])O2.O=C([O-])CCC(=O)[O-].O=C=O.[H]O[H]
Status: approved, chemically balanced.
Cross-references: MetaCyc RXN-6266; KEGG R05468

Enzymes curated in Swiss-Prot (2 proteins, 1 organisms):
- Streptomyces clavuligerus: cs1, Clavaminate synthase 1 (Q05581); cs2, Clavaminate synthase 2 (Q05582)

Literature: PMID:12062399, PMID:12413541, PMID:10655615, PMID:1998687, PMID:11472170
